The pathway for activation of the PPIs to result in inhibition of the H,K ATPase
The Gastric H,K ATPase as a Drug Target. George Sachs, et al. J Clin Gastroenterol. ;41(Suppl 2):S226-S242. PMC2860960, F13

The pathway for activation of the PPIs to result in inhibition of the H,K ATPase. The top line shows the pyridine protonation that is responsible for accumulation of the PPIs in the acid space of the stimulated parietal cell with a pH<4.0. This protonation is followed by protonation of the benzimidazole or imidazopyridine moiety with a pKa~1.0 and this happens as shown on the left second row. The protonation of this moiety results in activation of the 2C position and the formation of a spiro intermediate as shown in the brackets. This rearranges to form the sulfenic acid, which is a highly thiophilic reagent. It can dehydrate to form the sulfenamide on the right or react directly with cysteines accessible from the luminal (acidic) surface of the pump to form covalent disulfides with cysteines accessible from the lumen. The sulfenamide is also thiophilic and can also bind covalently to the enzyme.
